Organism: Saccharomyces cerevisiae S288C
Source: CYC2008 curated catalogue

Subunits:
COP1
GLO3
RET2
RET3
SEC21
SEC26
SEC27
SEC28

Method: Co-purification
References: PMID 1461285

Complex: COPI